Relations of Homo sapiens ONECUT1 in Comparative Toxicogenomics Database, through Pathway Commons

ONECUT1 is affected by 2-palmitoylglycerol [PMID 37199045]; N(alpha)-methyl-L-tryptophan [PMID 31054353]; aflatoxin B1 [PMID 30157460]; all-trans-retinoic acid [PMID 31600526]; amosite asbestos [PMID 29626692]; antimycin A [PMID 33512557]; arsenite(3-) [PMID 23974009]; benzo[a]pyrene [PMID 19770486, 22316170, 26238291, 32234424, 32417428]; bisphenol A [PMID 21786754, 30903817, 32145629]; copper(II) sulfate [PMID 19549813]; crocidolite asbestos [PMID 29626692]; cyclosporin A [PMID 19770486, 20106945, 25562108, 27989131]; deguelin [PMID 33512557]; paracetamol [PMID 26690555, 29067470]; picoxystrobin [PMID 33512557]; pyrimidifen [PMID 33512557]; rotenone [PMID 28374803, 33512557]; silicon dioxide [PMID 25895662]; sodium arsenite [PMID 29301061]; tebufenpyrad [PMID 33512557]; tris(2-butoxyethyl) phosphate [PMID 29024780]; urethane [PMID 28818685]; valproic acid [PMID 25979313, 29154799].